Deoxy-guanosine + Orthophosphate = 2-Deoxy-D-ribose 1-phosphate + Guanine ( Purine nucleotides and Nucleosides metabolism )

Organism: Homo sapiens
Source: INOH (Pathway Commons 12) MI0030917

Steps:

(1) Transference
Equation: 2-Deoxy-D-ribose 1-phosphate + Guanine <=> Deoxy-guanosine + Orthophosphate
Location: cell
Catalysed by: ECGF1 (TYMP)
Where:
  Deoxy-guanosine = 2'-deoxyguanosine
Follows, from another pathway: Guanosine + Orthophosphate = Guanine + D-Ribose 1-phosphate ( Purine nucleotides and Nucleosides metabolism )

Members (1): TYMP